Curated chemical-gene interactions, Comparative Toxicogenomics Database
Organism: Oncorhynchus mykiss

The compound affects the expression of mRNA:
- ALPI, SLC34A1 (PMID 12851780)
- CYP24A1, VDR (PMID 15166007)
- SLC34A2 (PMID 15143139)

The compound results in decreased expression of mRNA:
- CA13, MEP1A, SLC34A2, SULT2B1 (PMID 17596124)

Compound: Phosphorus, Dietary (MeSH D016226)
